Organism: Shigella flexneri serotype 5b (strain 8401)

Sub-pathway: (R)-pantoate from 3-methyl-2-oxobutanoate
Step 1 of 2: 3-methyl-2-oxobutanoate hydroxymethyltransferase, gene panB (SFV_0124), UniProt Q0T867, EC 2.1.2.11
  (6R)-5,10-methylene-5,6,7,8-tetrahydrofolate + 3-methyl-2-oxobutanoate + H2O = 2-dehydropantoate + (6S)-5,6,7,8-tetrahydrofolate [RHEA:11824]
  Cofactors: Mg(2+)
  Location: Cytoplasm
  Function: Catalyzes the reversible reaction in which hydroxymethyl group from 5,10-methylenetetrahydrofolate is transferred onto alpha-ketoisovalerate to form ketopantoate.
  Evidence for the pathway: by sequence model

Sub-pathway: beta-alanine from L-aspartate
Step 1 of 1: Aspartate 1-decarboxylase, gene panD (SFV_0121), UniProt Q0T870, EC 4.1.1.11
  L-aspartate + H(+) = beta-alanine + CO2 [RHEA:19497]
  Cofactors: pyruvate
  Location: Cytoplasm
  Evidence for the pathway: by sequence model

Sub-pathway: (R)-pantothenate from (R)-pantoate and beta-alanine
Step 1 of 1: Pantothenate synthetase, gene panC (SFV_0123), UniProt Q0T868, EC 6.3.2.1
  (R)-pantoate + beta-alanine + ATP = (R)-pantothenate + AMP + diphosphate + H(+) [RHEA:10912]
  Location: Cytoplasm
  Function: Catalyzes the condensation of pantoate with beta-alanine in an ATP-dependent reaction via a pantoyl-adenylate intermediate.
  Evidence for the pathway: by sequence model

Pathway: (R)-pantothenate biosynthesis (cofactor biosynthesis) in Shigella flexneri serotype 5b (strain 8401).
